Curated chemical-gene interactions, Comparative Toxicogenomics Database
Organism: Spodoptera litura

The compound results in increased expression of mRNA:
- CSP11, CSP12, CSP13, CSP2, CSP20, CSP3, CSP4, CSP5, CSP6, GOBP1, GOBP2, OBP10, OBP11, OBP17, OBP19D, OBP2, OBP28A, OBP3, OBP49A, OBP5, OBP73A, OBP9, PBP3 (PMID 29198202)

The compound results in decreased expression of mRNA:
- CSP7, CSP8 (PMID 29198202)

Compound: emamectin benzoate (MeSH C108024)
